Predicted human protein complexes, hu.MAP 2.0, confidence level 5 of 5 (1 is the highest)

Complex 03648: RPAIN, POLD1, PARP1, RPA4, RPA2, RPA1, RPA3, TFAM
Complex 03650: H4C1;H4C2;H4C3;H4C4;H4C5;H4C6;H4C8;H4C9;H4C11;H4C12;H4C13;H4C14;H4C15;H4C16, H2AC11;H2AC13;H2AC15;H2AC16;H2AC17, RNF146, CHD1L, XRCC1, PARP2, POLB, RPA2, LIG3, PNKP, MSH3, APLF, HLTF, H3-2
Complex 03654: EPHA5, EPHB3, EPHB2, EFNB1, EPHB4, EFNB2, SDC3
Complex 03655: SERPINH1, SH3BGRL, CHORDC1, PCYT2, LAP3
Complex 03658: NCKAP5L, EXOC1, IQCB1
Complex 03662: PCDHGB3, DCUN1D3, PCDHGC3, PCDHGB1, GRTP1, ASB2
Complex 03664: OSBPL5, OSBPL8, PRR11, NAGLU
Complex 03665: TOMM40L, TOMM22, MTCH1, ACSL3
Complex 03673: SECISBP2L, PARN, PSG5, PSG9, PSG1, PSG6, PSG3
Complex 03680: HBA1;HBA2, HS3ST3B1, HLA-DPA1, ATP13A2, B4GALT4, DCBLD1, FGFRL1, CHST11, NOB1, APOE
Complex 03683: TERF2IP, DCLRE1B, CCDC106, TERF2, ARL4D, TERF1, TINF2, POT1, ACD
Complex 03686: MRPS18B, MRPS18C, TRMT10B, MRPS21, MRPS17, MRPS11, MRPS26, MRPS27, MRPS16, MRPS35, MRPS23, MRPS34, MRPS24, MRPS15, MRPS28, MRPS10, MRPS31, MRPS14, MRPS22, MRPS33, MRPS25, ERAL1, MRPS9, MRPS7, MRPS2, MRPS6, MRPS5, PTCD3, DAP3, NOA1
Complex 03688: ALOX12B, S100A16, S100A14, CASP14, NCCRP1, POF1B, GSDMA, TGM1, ECM1, ARG1
Complex 03689: SLC2A12, BCAP29, ORMDL3, SPRY4
Complex 03691: METRNL, HAPLN3, METRN, CHAC2, GPX3, A2M, PZP
Complex 03695: SCGB1D4, PRUNE1, ADAM9
Complex 03698: SLC38A7, IMMP2L, EVA1B, DCPS, CA14
Complex 03701: DCAF4L2, CLUH
Complex 03703: NDUFAF4, NDUFAF3, ALKBH7, NDUFS7, CHDH
Complex 03704: HEPHL1, NID2, LYG2
Complex 03705: HIKESHI, PGAM2, PGAM4, MIX23, PGAM1
Complex 03708: SMCHD1, EPDR1, LRIF1, TSHB
Complex 03711: GNPTAB, IGSF6
Complex 03715: FANCD2, CAND2, LTN1
Complex 03719: LMF2, ALG9
Complex 03720: ANKRD13C, CPLX1, CPLX2
Complex 03727: SPRED2, SNUPN, DPP9, PDP1
Complex 03728: FAM20B, P2RX4, CYBC1, PLD6
Complex 03732: BLTP3A, PDGFC, CREB3
Complex 03735: ZNF224, PTX3
Complex 03737: PLEKHF2, CCDC88C, TRMT2A, MCM10, MCMBP, MCM7, MCM3, MCM4, MCM2, MCM5, MCM6
Complex 03738: CYP27A1, CCT6B, FBXW4, CCT4
Complex 03742: STXBP6, ALS2, URM1
Complex 03743: SLC39A12, PODXL2
Complex 03745: STARD3, FOXF2, SDF4
Complex 03746: HNRNPH3, TAX1BP3, LRRC47, EPS8L2, CTBP2, CMC1
Complex 03748: ANGPTL2, RAPGEF5, SYNE1, ANK3, ANK1, ANK2, CHL1, FPGS
Complex 03752: SLC25A16, C5orf24, PKNOX2, DNAAF8, LMX1B, CNDP1, POTEF, CHFR, DTX3
Complex 03754: ANKFY1, CADPS2, SAXO5
Complex 03755: LAMB4, LAMB2, LAMA5, AGA